Estradiol-17beta + H+ + Oxygen + NADPH <=> 2-Hydroxyestradiol + NADP+ + H2O
KEGG reaction R03090

Equation:
Estradiol-17beta + H+ + Oxygen + NADPH <=> 2-Hydroxyestradiol + NADP+ + H2O

Compounds:
  H2O (C00001, H2O)
  NADPH (C00005, C21H30N7O17P3)
  NADP+ (C00006, C21H29N7O17P3)
  Oxygen (C00007, O2)
  H+ (C00080, H)
  Estradiol-17beta (C00951, C18H24O2)
  2-Hydroxyestradiol (C05301, C18H24O3)

Substrate-product pairs:
  NADPH / NADP+ (RC00001)
  Estradiol-17beta / 2-Hydroxyestradiol (RC00046)

Pathways:
  Steroid hormone biosynthesis (map00140)

Enzymes:
  unspecific monooxygenase (EC 1.14.14.1)

Orthologs:
  cytochrome P450 family 1 subfamily B1 (CYP1B1, K07410): human CYP1B1
